Compound: Paeonilactone B
KEGG compound C17455

Properties
  Formula: C10H12O4
  Exact mass: 196.0736
  Mol weight: 196.20

Cross-references
  PubChem: 96023804
  ChEBI: 81101
  KNApSAcK: C00010956
  J-GLOBAL: J181.249A
